Zfp473: innate immunity interactions
Curated in InnateDB. Organism: Mus musculus.

- Stat4 interacts with Zfp473 (transcriptional regulation; Zfp473 dna). chromatin immunoprecipitation array, CD4-positive helper T cell, PMID 19710469